SRPRA (signal recognition particle receptor (docking protein))
Signalling relations curated in SPIKE. Organism: Homo sapiens.

- Interacts with: RUSC2 (IP) [PMID 16169070]